Transport, extracellular in Streptomyces coelicolor A3(2)
Subsystem of Sco-GEM, a genome-scale metabolic model of Streptomyces coelicolor A3(2). It holds 86 reactions and 105 genes.
The model file names no subsystems; reactions are grouped by the subsystem or pathway that their identifiers have in BiGG, VMH, KEGG or MetaCyc, so a group may be only a fragment of its pathway.

1. 4-aminobutyrate transport in via proton symport
   4-Aminobutanoate [extracellular] + H+ [extracellular] -> 4-Aminobutanoate [cytoplasm] + H+ [cytoplasm]
   Genes: SC8E4.03 or SC8E4A.01

2. acetaldehyde reversible transport
   Acetaldehyde [extracellular] <-> Acetaldehyde [cytoplasm]
   Genes: none (spontaneous)

3. acetate transport via proton symport
   Acetate [extracellular] + H+ [extracellular] <-> Acetate [cytoplasm] + H+ [cytoplasm]

4. adenine transport via proton symport (reversible)
   Adenine [extracellular] + H+ [extracellular] <-> Adenine [cytoplasm] + H+ [cytoplasm]
   Genes: SC9G1.02 or SC9G1.04 or SCD12A.17 or SC6C5.09

5. 2-oxoglutarate reversible transport via symport
   2-Oxoglutarate [extracellular] + H+ [extracellular] <-> 2-Oxoglutarate [cytoplasm] + H+ [cytoplasm]
   Genes: SC6G3.06c or G_SCO6809 or G_SCO6822 or G_SCO6896 or G_SCO6899 or G_SCO6970 or G_SCO7128

6. D-alanyl-D-alanine (DalaDala) transport via ABC system
   D-Alanyl-D-alanine [extracellular] + ATP [cytoplasm] + H2O [cytoplasm] -> ADP [cytoplasm] + D-Alanyl-D-alanine [cytoplasm] + H+ [cytoplasm] + Phosphate [cytoplasm]
   Genes: (SCO5115 and SCO5112 and SCO5114 and SCBAC31E11.06 and SCO5113) or (SC9E12.05 and SC9E12.06 and SC9E12.03 and SC9E12.04 and SC9E12.02) or (SC9F2.04 and SC9F2.03 and SC9F2.02 and SC3C3.02c)

7. L-alanine reversible transport via proton symport
   L-Alanine [extracellular] + H+ [extracellular] <-> L-Alanine [cytoplasm] + H+ [cytoplasm]
   Genes: SCE19A.14c

8. L-alanine transport in via sodium symport
   L-Alanine [extracellular] + Sodium [extracellular] -> L-Alanine [cytoplasm] + Sodium [cytoplasm]
   Genes: SC8A11.25c

9. anthranilate transport via facilitated diffusion
   Anthranilate [cytoplasm] -> anthranilate [extracellular]

10. Aspartate transport via proton symport (2 H)
   L-Aspartate [extracellular] + 2 H+ [extracellular] -> L-Aspartate [cytoplasm] + 2 H+ [cytoplasm]
   Genes: SC6A11.12

11. (R)-3-Hydroxybutanoate transport via proton symport
   (R)-3-Hydroxybutanoate [extracellular] + H+ [extracellular] <-> (R)-3-Hydroxybutanoate [cytoplasm] + H+ [cytoplasm]

12. Biotin transport via proton symport
   Biotin [extracellular] + H+ [extracellular] -> Biotin [cytoplasm] + H+ [cytoplasm]

13. Lysine/Cadaverine antiporter
   1,5-Diaminopentane [cytoplasm] + H+ [extracellular] + L-Lysine [extracellular] -> 1,5-Diaminopentane [extracellular] + H+ [cytoplasm] + L-Lysine [cytoplasm]

14. Cob(1)alamin transport via ABC system, EC 3.6.3.33
   ATP [cytoplasm] + Cob(I)alamin [extracellular] + H2O [cytoplasm] -> ADP [cytoplasm] + Cob(I)alamin [cytoplasm] + H+ [cytoplasm] + Phosphate [cytoplasm]
   Genes: SCO2273

15. choline transport via proton symport
   Choline [extracellular] + H+ [extracellular] -> Choline [cytoplasm] + H+ [cytoplasm]
   Genes: G_SCO6370 and SC5F2A.22

16. chitobiose transport via ABC system
   ATP [cytoplasm] + N,N'-diacetylchitobiose [extracellular] + H2O [cytoplasm] -> ADP [cytoplasm] + N,N'-diacetylchitobiose [cytoplasm] + H+ [cytoplasm] + Phosphate [cytoplasm]
   Genes: ((G_SCO6230 or G_SCO7487 or G_SCO7505 or G_SCO6086) and SC7E4.29 and SC7E4.30 and SC7E4.31 and SCO4240) or (SC7B7.02 and SC7b7.03 and SC7b7.04 and SCO4240)

17. Citrate transport via proton symport
   Citrate [extracellular] + H+ [extracellular] -> Citrate [cytoplasm] + H+ [cytoplasm]
   Genes: G_SCO1710

18. CO2 transporter via diffusion
   CO2 [extracellular] <-> CO2 [cytoplasm]
   Genes: none (spontaneous)

19. copper transport in via permease (no H+)
   Cu2+ [extracellular] -> Cu2+ [cytoplasm]

20. deoxyadenosine transport in via proton symport
   Deoxyadenosine [extracellular] + H+ [extracellular] -> Deoxyadenosine [cytoplasm] + H+ [cytoplasm]

21. M-diaminopimelic acid ABC transport
   meso-2,6-Diaminoheptanedioate [extracellular] + ATP [cytoplasm] + H2O [cytoplasm] -> meso-2,6-Diaminoheptanedioate [cytoplasm] + ADP [cytoplasm] + H+ [cytoplasm] + Phosphate [cytoplasm]

22. deoxycytidine transport in via proton symport
   Deoxycytidine [extracellular] + H+ [extracellular] -> Deoxycytidine [cytoplasm] + H+ [cytoplasm]

23. deoxyguanosine transport in via proton symport
   Deoxyguanosine [extracellular] + H+ [extracellular] -> Deoxyguanosine [cytoplasm] + H+ [cytoplasm]

24. deoxyinosine transport in via proton symport
   Deoxyinosine [extracellular] + H+ [extracellular] -> Deoxyinosine [cytoplasm] + H+ [cytoplasm]

25. deoxyribose transport via diffusion
   Deoxyribose [extracellular] <-> Deoxyribose [cytoplasm]

26. deoxyuridine transport in via proton symport
   Deoxyuridine [extracellular] + H+ [extracellular] -> Deoxyuridine [cytoplasm] + H+ [cytoplasm]

27. D-lactate transport via proton symport
   H+ [extracellular] + D-Lactate [extracellular] <-> H+ [cytoplasm] + D-Lactate [cytoplasm]
   Genes: SCE34.10c

28. ethanolamine transport in via proton symport
   Ethanolamine [extracellular] + H+ [extracellular] -> Ethanolamine [cytoplasm] + H+ [cytoplasm]

29. ethanol reversible transport via diffusion
   Ethanol [extracellular] <-> Ethanol [cytoplasm]
   Genes: none (spontaneous)

30. fructose transport via PEP:PTS/putative fructose-specific permease, EC 2.7.1.69
   D-Fructose [extracellular] + Phosphoenolpyruvate [cytoplasm] -> D-Fructose 6-phosphate [cytoplasm] + Pyruvate [cytoplasm]
   Genes: malX and SC1A8A.10 and SCE19A.06 and SCE19A.07 and SCE22.13c

31. pyruvate reversible transport via proton symport
   H+ [extracellular] + Pyruvate [extracellular] <-> H+ [cytoplasm] + Pyruvate [cytoplasm]

32. Fumarate transport via proton symport (2 H)
   Fumarate [extracellular] + 2 H+ [extracellular] -> Fumarate [cytoplasm] + 2 H+ [cytoplasm]
   Genes: SC6A11.12

33. galactose transport via sodium symport
   D-Galactose [extracellular] + Sodium [extracellular] -> D-Galactose [cytoplasm] + Sodium [cytoplasm]
   Genes: SCE66.18

34. D-glucose transport in via proton symport
   D-Glucose [extracellular] + H+ [extracellular] -> D-Glucose [cytoplasm] + H+ [cytoplasm]
   Genes: G_SCO3915 or SC7A1.22 or SC9A4.15 or G_SCO4007 or G_SCO4024 or G_SCO4265 or G_SCO4896 or G_SCO5947

35. Glyceraldehyde facilitated diffusion
   D-Glyceraldehyde [extracellular] <-> D-Glyceraldehyde [cytoplasm]
   Genes: SCO1659 or 2SCD60.23c

36. glycolate transport via diffusion
   Glycolate [extracellular] <-> Glycolate [cytoplasm]

37. glycolate transport via proton symport (irreversible)
   Glycolate [extracellular] + H+ [extracellular] -> Glycolate [cytoplasm] + H+ [cytoplasm]
   Genes: SCE34.10c

38. glycerol transport via channel
   Glycerol [cytoplasm] <-> Glycerol [extracellular]
   Genes: SCO1659 or 2SCD60.23c

39. glycine reversible transport via proton symport
   Glycine [extracellular] + H+ [extracellular] <-> Glycine [cytoplasm] + H+ [cytoplasm]
   Genes: SCE19A.14c

40. glycine transport in via sodium symport
   Glycine [extracellular] + Sodium [extracellular] -> Glycine [cytoplasm] + Sodium [cytoplasm]
   Genes: SC8A11.25c

41. guanosine transport in via proton symport
   Guanosine [extracellular] + H+ [extracellular] -> Guanosine [cytoplasm] + H+ [cytoplasm]
   Genes: G_SCO3915 or G_SCO0079

42. Guanine transport via diffusion
   Guanine [extracellular] <-> Guanine [cytoplasm]

43. guanine transport in via proton symport
   Guanine [extracellular] + H+ [extracellular] -> Guanine [cytoplasm] + H+ [cytoplasm]
   Genes: SC9G1.02 or SC9G1.04

44. hydrogen peroxide transport via diffusion
   Hydrogen peroxide [extracellular] <-> Hydrogen peroxide [cytoplasm]
   Genes: none (spontaneous)

45. H2O transport via diffusion
   H2O [extracellular] <-> H2O [cytoplasm]
   Genes: none (spontaneous)

46. hypoxanthine transport via facilitated diffusion
   hypoxanthine [extracellular] <-> Hypoxanthine [cytoplasm]

47. L-idonate transport via proton symport, reversible, EC 3.6.3
   H+ [extracellular] + L-Idonate [extracellular] <-> H+ [cytoplasm] + L-Idonate [cytoplasm]
   Genes: SCO1680 or 2SCK36.14

48. Indole transport via proton symport, reversible
   H+ [extracellular] + Indole [extracellular] <-> H+ [cytoplasm] + Indole [cytoplasm]

49. Lactose transport via proton symport
   H+ [extracellular] + Lactose [extracellular] -> H+ [cytoplasm] + Lactose [cytoplasm]
   Genes: G_SCO4329 and G_SCO4446 and G_SCO4451 and G_SCO4641

50. L-lysine transport in via proton symport
   H+ [extracellular] + L-Lysine [extracellular] -> H+ [cytoplasm] + L-Lysine [cytoplasm]
   Genes: SCE19A.14c

51. L-lyxose transport via ABC system
   ATP [cytoplasm] + H2O [cytoplasm] + L-Lyxose [extracellular] -> ADP [cytoplasm] + H+ [cytoplasm] + L-Lyxose [cytoplasm] + Phosphate [cytoplasm]

52. L-lactate reversible transport via proton symport
   H+ [extracellular] + L-Lactate [extracellular] <-> H+ [cytoplasm] + L-Lactate [cytoplasm]
   Genes: SCE34.10c

53. maltopentaose transport via ABC system
   ATP [cytoplasm] + H2O [cytoplasm] + Maltopentaose [extracellular] -> ADP [cytoplasm] + H+ [cytoplasm] + Maltopentaose [cytoplasm] + Phosphate [cytoplasm]
   Genes: SCO2229 and SCO2230 and SCO2231 and SCO4240

54. maltotetraose transport via ABC system, EC 3.6.3
   ATP [cytoplasm] + H2O [cytoplasm] + Maltotetraose [extracellular] -> ADP [cytoplasm] + H+ [cytoplasm] + Maltotetraose [cytoplasm] + Phosphate [cytoplasm]
   Genes: SCO2229 and SCO2230 and SCO2231 and SCO4240

55. transport of maltose
   Maltose [extracellular] -> Maltose [cytoplasm]
   Genes: malX

56. Malate transport via proton symport (2 H)
   2 H+ [extracellular] + L-Malate [extracellular] -> 2 H+ [cytoplasm] + L-Malate [cytoplasm]
   Genes: G_SCO0625 and SC6A11.12

57. malate transport via proton symport (3 H)
   3 H+ [extracellular] + L-Malate [extracellular] -> 3 H+ [cytoplasm] + L-Malate [cytoplasm]

58. D-mannose transport in via proton symport
   H+ [extracellular] + D-Mannose [extracellular] -> H+ [cytoplasm] + D-Mannose [cytoplasm]

59. melibiose transport in via symport
   H+ [extracellular] + Melibiose [extracellular] -> H+ [cytoplasm] + Melibiose [cytoplasm]

60. nitrious oxide transport via diffusion
   Nitrous oxide [extracellular] <-> Nitrous oxide [cytoplasm]
   Genes: none (spontaneous)

61. Nicotinic acid uptake
   Nicotinate [extracellular] -> Nicotinate [cytoplasm]

62. sodium transport out via proton antiport
   H+ [extracellular] + Sodium [cytoplasm] -> H+ [cytoplasm] + Sodium [extracellular]
   Genes: SCC54.22c

63. sodium proton antiporter (H:NA is 1.5)/putative sodium:solute symporter
   3 H+ [extracellular] + 2 Sodium [cytoplasm] -> 3 H+ [cytoplasm] + 2 Sodium [extracellular]
   Genes: (G_SCO2071 or SCO3185 or SCE66.18 or nhaA or SCO3603 or 2SC7G11.08) and SCC54.22c

64. ammonia reversible transport
   Ammonium [extracellular] <-> Ammonium [cytoplasm]
   Genes: SC7A1.27 or G_SCO3085

65. NMN permease
   NMN [extracellular] -> NMN [cytoplasm]
   Genes: SC6D7A.05c

66. NO transport (diffusion)
   Nitric oxide [extracellular] <-> Nitric oxide [cytoplasm]
   Genes: none (spontaneous)

67. o2 transport via diffusion
   O2 [extracellular] <-> O2 [cytoplasm]
   Genes: none (spontaneous)

68. phosphate reversible transport via symport
   H+ [extracellular] + Phosphate [extracellular] <-> H+ [cytoplasm] + Phosphate [cytoplasm]
   Genes: SCO4138 or SCI8.30

69. Pantothenate sodium symporter
   Sodium [extracellular] + (R)-Pantothenate [extracellular] -> Sodium [cytoplasm] + (R)-Pantothenate [cytoplasm]
   Genes: SC7E4.26c

70. L-proline reversible transport via proton symport
   H+ [extracellular] + L-Proline [extracellular] <-> H+ [cytoplasm] + L-Proline [cytoplasm]
   Genes: 2SCG58.25 or SCC53.27 or SC10G8.23c

71. Na+/Proline-L symporter
   Sodium [extracellular] + L-Proline [extracellular] -> Sodium [cytoplasm] + L-Proline [cytoplasm]
   Genes: SC7E4.26c

72. putrescine transport in via proton symport
   H+ [extracellular] + Putrescine [extracellular] -> H+ [cytoplasm] + Putrescine [cytoplasm]
   Genes: G_SCO7002 or SCK7.30c

73. L-serine transport via sodium symport
   Sodium [extracellular] + L-Serine [extracellular] <-> Sodium [cytoplasm] + L-Serine [cytoplasm]

74. spermidine transport out via proton antiport
   H+ [extracellular] + Spermidine [cytoplasm] -> H+ [cytoplasm] + Spermidine [extracellular]
   Genes: SCI7.36c

75. L-threonine transport via sodium symport
   Sodium [extracellular] + L-Threonine [extracellular] -> Sodium [cytoplasm] + L-Threonine [cytoplasm]
   Genes: G_SCO1632 and G_SCO1633 and G_SCO5150 and G_SCO3410 and G_SCO3410

76. thymine transport out via proton antiport, reversible
   H+ [extracellular] + Thymine [cytoplasm] <-> H+ [cytoplasm] + Thymine [extracellular]

77. Urea transport via facilitate diffusion
   Urea [extracellular] <-> Urea [cytoplasm]
   Genes: SCO1659 or 2SCD60.23c

78. uridine transport in via proton symport, reversible
   H+ [extracellular] + Uridine [extracellular] <-> H+ [cytoplasm] + Uridine [cytoplasm]

79. xanthine transport via facilitated diffusion
   Xanthine [extracellular] <-> Xanthine [cytoplasm]

80. Xanthosine transport via proton symport
   H+ [extracellular] + Xanthosine [extracellular] <-> H+ [cytoplasm] + Xanthosine [cytoplasm]

81. xylitol transport via ABC system
   ATP [cytoplasm] + H2O [cytoplasm] + Xylitol [extracellular] -> ADP [cytoplasm] + H+ [cytoplasm] + Phosphate [cytoplasm] + Xylitol [cytoplasm]
   Genes: SCI7.17 and SCI7.18 and SCI7.16 and SCO4240

82. Citrate transport via succinate antiport
   Citrate [extracellular] + Succinate [cytoplasm] -> Citrate [cytoplasm] + Succinate [extracellular]
   Genes: SC6G10.17

83. succinate transport via proton symport (2 H)
   2 H+ [extracellular] + Succinate [extracellular] -> 2 H+ [cytoplasm] + Succinate [cytoplasm]
   Genes: SC6A11.12

84. succintate transport via proton symport (3 H)
   3 H+ [extracellular] + Succinate [extracellular] -> 3 H+ [cytoplasm] + Succinate [cytoplasm]

85. potassium transport in via proton symport
   H+ [extracellular] + potassium [extracellular] -> H+ [cytoplasm] + potassium [cytoplasm]
   Genes: SCGD3.27c or G_SCO5963 or G_SCO6330 or G_SCO7187 or G_SCO7196 or G_SCO7660

86. potassium transport out via proton antiport
   H+ [extracellular] + potassium [cytoplasm] -> H+ [cytoplasm] + potassium [extracellular]
   Genes: SCC54.22c